Schematic summary
MD1 deletion exaggerates cardiomyocyte autophagy induced by heart failure with preserved ejection fraction through ROS/MAPK signalling pathway. Hong‐Jie Yang, et al. J Cell Mol Med. 2020 Aug;24(16):9300-9312. PMC7417689, F8

Schematic summary. Mechanisms of MD1‐KO interact with ROS/MAPK signalling pathway in HFpEF‐induced autophagy

Candidate Homo sapiens genes, from OCR of the figure and alias matching: NLRP1, MAPK14, MAPK3, MAPK8, MAPK11, MAPK13, MAPK12, MAPK1, MAPK9, MAPK10, MAP1LC3A
